RutR regulon
Silicibacter pomeroyi DSS-3, RegPrecise 3

Biological process: Pyrimidine utilization
Effector: Uracil
Regulator family: TetR
Regulator locus tag: SPO1780
Regulog: RutR - Rhodobacterales
Regulator type: Transcription factor
Regulation mode: repressor
Size: 22 genes in 7 operons
Method: comparative genomics reconstruction; positions are relative to the first gene's start codon

Regulated operons:
- deoC-ald. Site: TTTTGTCCGAAAGGTAAAAT at -262 (score 5.3). Genes: deoC (SPO3367): Deoxyribose-phosphate aldolase (EC 4.1.2.4); ald (SPO3368): Aldehyde dehydrogenase (EC 1.2.1.3).
- rutR. Site: ATTTGACCAACTGGTCAAAC at -119 (score 6). Genes: rutR (SPO1780): Transcriptional regulator RutR of pyrimidine catabolism, TetR family.
- pytM-pytN-pytO-pytQ-codA. Site: AATTGACTGCTCGGTAAAAA at 11 (score 5). Genes: pytM (SPO2802): Predicted pyrimidine ABC transporter, substrate-binding protein; pytN (SPO2803): Predicted pyrimidine ABC transporter, ATP-binding protein; pytO (SPO2804): Predicted pyrimidine ABC transporter, permease protein 1; pytQ (SPO2805): Predicted pyrimidine ABC transporter, permease protein 2; codA (SPO2806): Cytosine deaminase (EC 3.5.4.1).
- cdd-deoA-deoB-add-upp. Site: TTCCGACCAGATGATCAAAA at -34 (score 5.1). Genes: cdd (SPO2930): Cytidine deaminase (EC 3.5.4.5); deoA (SPO2929): Thymidine phosphorylase (EC 2.4.2.4); deoB (SPO2928): Phosphopentomutase (EC 5.4.2.7); add (SPO2927): Adenosine deaminase (EC 3.5.4.4); upp (SPO2926): Uracil phosphoribosyltransferase (EC 2.4.2.9).
- pntD-pntA-pntB-pntC. Site: CTCGGACCATTCGGTCAAAA at -142 (score 5.1). Genes: pntD (SPO0379): Predicted nucleoside ABC transporter, substrate-binding protein; pntA (SPO0378): Predicted nucleoside ABC transporter, ATP-binding protein; pntB (SPO0377): Predicted nucleoside ABC transporter, permease protein 1; pntC (SPO0376): Predicted nucleoside ABC transporter, permease protein 2.
- pydX-pydA. Sites: TTTTGACCGAAAGATAAATT at -89 (score 5.1); ATTTTACCAGTTGATAAAAT at -72 (score 6.1). Genes: pydX (SPO1776): Pyridine nucleotide-disulphide oxidoreductase associated with reductive pyrimidine catabolism; pydA (SPO1777): Dihydropyrimidine dehydrogenase [NADP+] (EC 1.3.1.2).
- pydC-RB2654_14945-pydB. Site: GTTTGACCAGTTGGTCAAAT at -64 (score 6.1). Genes: pydC (SPO1781): Beta-ureidopropionase (EC 3.5.1.6); RB2654_14945 (SPO1782): Hypothetical protein; pydB (SPO1783): phenylhydantoinase.
